# cra regulon

Organism: Escherichia coli str. K-12 substr. MG1655
Source: Abasy Atlas

Activated targets (20):
- aroP (b0112), aromatic amino acid:H+ symporter AroP: strong evidence
- betI (b0313), BetI DNA-binding transcriptional repressor: strong evidence
- poxB (b0871), pyruvate oxidase monomer: strong evidence
- acnA (b1276), aconitate hydratase 1: strong evidence
- aceK (b4016), AceK: strong evidence
- aceB (b4014), malate synthase A: strong evidence
- aceA (b4015), isocitrate lyase monomer: strong evidence
- pck (b3403), phosphoenolpyruvate carboxykinase (ATP): strong evidence
- csgG (b1037), curli secretion channel: strong evidence
- cydA (b0733), cytochrome bd-I terminal oxidase subunit I: strong evidence
- cydB (b0734), cytochrome bd-I terminal oxidase subunit II: strong evidence
- ppsA (b1702), phosphoenolpyruvate synthetase: strong evidence
- csgE (b1039), curli transport specificity factor: strong evidence
- crp (b3357), CRP transcriptional dual regulator: strong evidence
- betT (b0314), choline:H+ symporter: strong evidence
- icd (b1136), Icd: strong evidence
- betB (b0312), BetB: strong evidence
- betA (b0311), choline dehydrogenase: strong evidence
- csgF (b1038), curli assembly component: strong evidence
- csgD (b1040), CsgD DNA-binding transcriptional dual regulator: strong evidence

Repressed targets (56):
- ppc (b3956), Ppc: strong evidence
- prpD (b0334), 2-methylcitrate dehydratase: strong evidence
- eda (b1850), Eda: strong evidence
- prpB (b0331), 2-methylisocitrate lyase: strong evidence
- marA (b1531), MarA DNA-binding transcriptional dual regulator: strong evidence
- edd (b1851), phosphogluconate dehydratase: strong evidence
- pdhR (b0113), PdhR DNA-binding transcriptional dual regulator: strong evidence
- acnB (b0118), bifunctional aconitate hydratase 2 and 2-methylisocitrate dehydratase: strong evidence
- pgk (b2926), phosphoglycerate kinase: strong evidence
- fruK (b2168), 1-phosphofructokinase monomer: strong evidence
- envC (b3613), EnvC divisome associated factor, activator of peptidoglycan hydrolases: strong evidence
- prpE (b0335), propionyl-CoA synthetase: strong evidence
- nirC (b3367), nitrite transporter NirC: strong evidence
- nirB (b3365), nitrite reductase, large subunit: strong evidence
- cyoA (b0432), cytochrome bo terminal oxidase subunit II: strong evidence
- fruB (b2169), fructose PTS permease - FruB subunit: strong evidence
- cyoC (b0430), cytochrome bo terminal oxidase subunit III: strong evidence
- cyoB (b0431), cytochrome bo terminal oxidase subunit I: strong evidence
- cyoE (b0428), heme O synthase: strong evidence
- cyoD (b0429), cytochrome bo terminal oxidase subunit IV: strong evidence
- prpC (b0333), 2-methylcitrate synthase: strong evidence
- gapA (b1779), glyceraldehyde 3-phosphate dehydrogenase-A monomer: strong evidence
- marB (b1532), multiple antibiotic resistance protein: strong evidence
- manZ (b1819), mannose PTS permease - ManZ subunit: strong evidence
- gpmI (b3612), 2,3-bisphosphoglycerate-independent phosphoglycerate mutase: strong evidence
- aceF (b0115), AceF: strong evidence
- aceE (b0114), subunit of E1p component of pyruvate dehydrogenase complex: strong evidence
- eno (b2779), Eno: strong evidence
- pykF (b1676), pyruvate kinase I monomer: strong evidence
- fbaB (b2097), fructose bisphosphate aldolase monomer: strong evidence
- adhE (b1241), AdhE: strong evidence
- manY (b1818), mannose PTS permease - ManY subunit: strong evidence
- mpl (b4233), UDP-N-acetylmuramate:L-alanyl-γ-D-glutamyl-meso-diaminoheptanedioate-D-alanine ligase/UDP-N-acetylmuramate:L-alanyl-γ-D-glutamyl-meso-diaminopimelate ligase: strong evidence
- tpiA (b3919), triose phosphate isomerase monomer: strong evidence
- setA (b0070), sugar / lactose efflux transporter SetA: strong evidence
- fruA (b2167), fructose PTS permease - FruA subunit: strong evidence
- yeaD (b1780), conserved protein: strong evidence
- manX (b1817), mannose PTS permease - ManX subunit: strong evidence
- mtlR (b3601), MtlR DNA-binding transcriptional repressor: strong evidence
- cysG (b3368), CysG: strong evidence
- glk (b2388), glucokinase/glucokinase: strong evidence
- yibQ (b3614), putative nucleoside (IDP) diphosphatase: strong evidence
- b4577, ncRNA: strong evidence
- mtlA (b3599), MtlA: strong evidence
- hypF (b2712), hydrogenase maturation protein, carbamoyltransferase: strong evidence
- pfkA (b3916), 6-phosphofructokinase-1 monomer: strong evidence
- mtlD (b3600), mannitol-1-phosphate 5-dehydrogenase: strong evidence
- pdeL, DNA-binding transcriptional regulator/c-di-GMP phosphodiesterase PdeL: strong evidence
- sgrT (b4662), SgrT, regulator of PtsG activity: strong evidence
- zwf (b1852), glucose 6-phosphate-1-dehydrogenase: strong evidence
- nirD (b3366), nitrite reductase, small subunit: strong evidence
- fbaA (b2925), fructose bisphosphate aldolase monomer: strong evidence
- epd (b2927), Epd: strong evidence
- lpd (b0116), E3 monomer: strong evidence
- marR (b1530), MarR transcriptional repressor: strong evidence
- glcC (b2980), GlcC transcriptional dual regulator: strong evidence

Targets with both effects (3):
- ptsI (b2416), PtsI: strong evidence
- ptsH (b2415), HPr: strong evidence
- crr (b2417), Enzyme IIAGlc; Crr: strong evidence

Regulator gene: b0080, DNA-binding transcriptional regulator Cra
